TLR2/4 signaling pathway mediates sperm-induced inflammation in bovine endometrial epithelial cells in vitro
TLR2/4 signaling pathway mediates sperm-induced inflammation in bovine endometrial epithelial cells in vitro. Mohamed Aboul Ezz, et al. PLoS One. 2019;14(4):e0214516. PMC6469758, F7

The proposed working model showing that stimulation of BEECs with sperm activates MAPKs components (p38MAPK and JNK; solid lines) without any effect on other downstream targets of TLR2/4 signaling pathways (ERK1/2, NFKB or IRF3; dotted line) down to the nuclear translocation of AP-1 protein which in turn regulates the transcription of pro-inflammatory genes in BEECs. “?” refers to unknown endogenous ligand(s) which may link sperm to TLR2/4 signaling pathway in BEECs.

Candidate Homo sapiens genes, from OCR of the figure and alias matching: IRF3, IL1B, MYD88, TLR4, TLR2
Candidate Mus musculus genes, from OCR of the figure and alias matching: Irf3, Myd88, Tlr4, Tlr2
